Automatic matches of the figure's words to Homo sapiens gene names (unchecked): EGFR, TP53, MTOR, MYC, CCND1, RBPJ

Caption: Core genes for cetuximab and PX‐866 susceptibility. Pathway enrichment analysis of cetuximab (above) and PX‐866 (below) from RNA‐seq according to susceptibility (sensitive vs. resistant). Red and green colors represent enrichment in sensitive and resistant group, respectively. Enrichment maps were abstracted from the pathways with P < 0.05 (GSEA analysis) by comparing RNA‐seq of sensitive vs. resistant models, and were manually adjusted to highlight the most relevant pathways for visualization purposes.
Paper: A patient tumor transplant model of squamous cell cancer identifies PI3K inhibitors as candidate therapeutics in defined molecular bins. Stephen B. Keysar, et al. Mol Oncol. 2013 Aug;7(4):776-790. PMC3760013, F5
Pathway figure: Core genes for cetuximab and PX‐866 susceptibility
